Receptor: G5E8D5
Organism: Mus musculus

Ligands in cell-cell communication lists:
A0A0R4J0X6: listed by OmniPath ligrecextra; PMID 32196115
A0A140T8J4: listed by OmniPath ligrecextra; PMID 32196115
A0A338P7D0: listed by OmniPath ligrecextra; PMID 32196115
A2ANF0: listed by OmniPath ligrecextra; PMID 32196115
Anxa1 (Annexin A1): listed by OmniPath ligrecextra; PMID 32196115
App (Amyloid-beta precursor protein): listed by OmniPath ligrecextra; PMID 32196115
C3 (Complement C3): listed by OmniPath ligrecextra; PMID 32196115
C5 (Complement C5): listed by OmniPath ligrecextra; PMID 32196115
Calm1 (Calmodulin-1): listed by OmniPath ligrecextra; inhibition; PMID 15494036, 10488094, 12021391, 20363328, 32196115, 11953448
Ccl19 (C-C motif chemokine 19): listed by OmniPath ligrecextra; PMID 32196115
Ccl20 (C-C motif chemokine 20): listed by OmniPath ligrecextra; PMID 32196115
Ccl21a (C-C motif chemokine 21a): listed by OmniPath ligrecextra; PMID 32196115
Ccl21b (C-C motif chemokine 21b): listed by OmniPath ligrecextra; PMID 32196115
Ccl25 (C-C motif chemokine 25): listed by OmniPath ligrecextra; PMID 32196115
Ccl27 (C-C motif chemokine 27): listed by OmniPath ligrecextra; PMID 32196115
Ccl28 (C-C motif chemokine 28): listed by OmniPath ligrecextra; PMID 32196115
Ccl9 (C-C motif chemokine 9): listed by OmniPath ligrecextra
Cort (Cortistatin): listed by OmniPath ligrecextra; PMID 32196115
Cxcl1 (Growth-regulated alpha protein): listed by OmniPath ligrecextra; PMID 32196115
Cxcl10 (C-X-C motif chemokine 10): listed by OmniPath ligrecextra; PMID 32196115
Cxcl12 (Stromal cell-derived factor 1): listed by OmniPath ligrecextra; PMID 32196115
Cxcl13 (C-X-C motif chemokine 13): listed by OmniPath ligrecextra; PMID 32196115
Cxcl16 (C-X-C motif chemokine 16): listed by OmniPath ligrecextra; PMID 32196115
Cxcl2 (C-X-C motif chemokine 2): listed by OmniPath ligrecextra; PMID 32196115
Cxcl5 (C-X-C motif chemokine 5): listed by OmniPath ligrecextra; PMID 32196115
Cxcl9 (C-X-C motif chemokine 9): listed by OmniPath ligrecextra; PMID 32196115
Gal (Galanin peptides): listed by OmniPath ligrecextra; PMID 32196115
H3BK86: listed by OmniPath ligrecextra; PMID 32196115
Insl5 (Insulin-like peptide INSL5): listed by OmniPath ligrecextra; PMID 32196115
Kng1 (Kininogen-1): listed by OmniPath ligrecextra; PMID 32196115
Nms (Neuromedin-S): listed by OmniPath ligrecextra; PMID 32196115
Nmu (Neuromedin-U): listed by OmniPath ligrecextra; PMID 32196115
Npy (Pro-neuropeptide Y): listed by OmniPath ligrecextra; PMID 32196115
Penk (Proenkephalin-A): listed by OmniPath ligrecextra; PMID 32196115
Pf4 (Platelet factor 4): listed by OmniPath ligrecextra; PMID 32196115
Pmch (Pro-MCH): listed by OmniPath ligrecextra; PMID 32196115
Pnoc (Prepronociceptin): listed by OmniPath ligrecextra; PMID 32196115
Pomc (Pro-opiomelanocortin): listed by OmniPath ligrecextra; PMID 32196115
Ppy (Pancreatic polypeptide prohormone): listed by OmniPath ligrecextra; PMID 32196115
Q3UTR7: listed by OmniPath ligrecextra; PMID 32196115
Q9EQI5: listed by OmniPath ligrecextra; PMID 32196115
Rln3 (Relaxin-3): listed by OmniPath ligrecextra; PMID 32196115
Saa1 (Serum amyloid A-1 protein): listed by OmniPath ligrecextra; PMID 32196115
Saa2 (Serum amyloid A-2 protein): listed by OmniPath ligrecextra; PMID 32196115
Saa3 (Serum amyloid A-3 protein): listed by OmniPath ligrecextra; PMID 32196115
Sst (Somatostatin): listed by OmniPath ligrecextra; PMID 32196115